Organism: Salmonella typhi

Sub-pathway: L-lactaldehyde and glycerone phosphate from L-fucose
Step 1 of 3: L-fucose isomerase, gene fucI (STY3116), UniProt Q8Z429, EC 5.3.1.25
  L-fucose = L-fuculose [RHEA:17233]
  Cofactors: Mn(2+)
  Location: Cytoplasm
  Evidence for the pathway: by sequence model
Step 2 of 3: L-fuculokinase, gene fucK (STY3117), UniProt Q8Z428, EC 2.7.1.51
  L-fuculose + ATP = L-fuculose 1-phosphate + ADP + H(+) [RHEA:12376]
  Cofactors: Mg(2+)
  Evidence for the pathway: by sequence model

Pathway: L-fucose degradation (carbohydrate degradation) in Salmonella typhi.
